Relations of Homo sapiens MAT2B in KEGG, through Pathway Commons
These relations were computed from reaction records, so a cited paper may support only one of the underlying steps.

MAT2B catalyses a step that follows the step catalysed by GNMT; INMT.
MAT2B catalyses a step that precedes the step catalysed by GNMT [PMID 9175157, 10514445, 10644686, 10843803, 11810299, 12163696 and 1 more]; HNMT [PMID 7943261, 8145732, 9175157, 10514445, 10644686, 11566133 and 2 more]; INMT [PMID 2897456, 3350800, 9175157, 10514445, 10552930, 10644686 and 1 more]; KMT5B; MARS1; METTL6; TPMT [PMID 657528, 2585022, 2758725, 4304985, 7682415, 8316220 and 18 more].